IMP biosynthesis via de novo pathway in Streptococcus pneumoniae (strain 70585)

Class: Purine metabolism

Sub-pathway: 5-amino-1-(5-phospho-D-ribosyl)imidazole from N(2)-formyl-N(1)-(5-phospho-D-ribosyl)glycinamide
Step 2 of 2: Phosphoribosylformylglycinamidine cyclo-ligase, gene purM (SP70585_0114), UniProt C1C9V1, EC 6.3.3.1
  2-formamido-N(1)-(5-O-phospho-beta-D-ribosyl)acetamidine + ATP = 5-amino-1-(5-phospho-beta-D-ribosyl)imidazole + ADP + phosphate + H(+) [RHEA:23032]
  Location: Cytoplasm
  Evidence for the pathway: by sequence model

Sub-pathway: 5-amino-1-(5-phospho-D-ribosyl)imidazole-4-carboxamide from 5-amino-1-(5-phospho-D-ribosyl)imidazole-4-carboxylate
Step 1 of 2: Phosphoribosylaminoimidazole-succinocarboxamide synthase, gene purC (SP70585_0111), UniProt C1C9U8, EC 6.3.2.6
  5-amino-1-(5-phospho-D-ribosyl)imidazole-4-carboxylate + L-aspartate + ATP = (2S)-2-[5-amino-1-(5-phospho-beta-D-ribosyl)imidazole-4-carboxamido]succinate + ADP + phosphate + 2 H(+) [RHEA:22628]
  Evidence for the pathway: by sequence model

Sub-pathway: 5-formamido-1-(5-phospho-D-ribosyl)imidazole-4-carboxamide from 5-amino-1-(5-phospho-D-ribosyl)imidazole-4-carboxamide (10-formyl THF route)
Step 1 of 1: Bifunctional purine biosynthesis protein PurH, gene purH (SP70585_0117), UniProt C1C9V4, EC 2.1.2.3, 3.5.4.10
  (6R)-10-formyltetrahydrofolate + 5-amino-1-(5-phospho-beta-D-ribosyl)imidazole-4-carboxamide = 5-formamido-1-(5-phospho-D-ribosyl)imidazole-4-carboxamide + (6S)-5,6,7,8-tetrahydrofolate [RHEA:22192]
  IMP + H2O = 5-formamido-1-(5-phospho-D-ribosyl)imidazole-4-carboxamide [RHEA:18445]
  Evidence for the pathway: by sequence model

Sub-pathway: IMP from 5-formamido-1-(5-phospho-D-ribosyl)imidazole-4-carboxamide
Step 1 of 1: Bifunctional purine biosynthesis protein PurH, gene purH (SP70585_0117), UniProt C1C9V4, EC 2.1.2.3, 3.5.4.10
  (6R)-10-formyltetrahydrofolate + 5-amino-1-(5-phospho-beta-D-ribosyl)imidazole-4-carboxamide = 5-formamido-1-(5-phospho-D-ribosyl)imidazole-4-carboxamide + (6S)-5,6,7,8-tetrahydrofolate [RHEA:22192]
  IMP + H2O = 5-formamido-1-(5-phospho-D-ribosyl)imidazole-4-carboxamide [RHEA:18445]
  Evidence for the pathway: by sequence model
